Pathway figure: Transmission of glutamates in a healthy brain
Paper: Comprehensive investigation of multiple targets in the development of newer drugs for the Alzheimer's disease. Patil Ashwini, et al. Acta Pharm Sin B. 2025 Mar;15(3). PMC12069117, F19
Automatic matches of the figure's words to Homo sapiens gene names (unchecked): SLC2A1, SLC2A2, WARS1, GRIN2B, GRIN2A, CAMK2G, CAMK4, CAMK1, CAMK1D, CAMK1G, CAMK2A, CAMK2B, CAMK2D, EPHB2, MAPK1, MAPK3, GSK3B, MAPK11, MAPK12, MAPK13, MAPK14, MAPK8, MAPK9, MAPK10, CRK, AIMP2, GRAP2, AHSA1, POLDIP2

Caption: Transmission of glutamates in a healthy brain. By activating the postsynaptic terminal glutamate receptors, glutamate released from presynaptic terminals has an effect. Multiple metabolic pathways, specifically CaMK, ERK, and CREB, which are in charge of anabolic activation and long-term potentiation (LTP) process activation, are promoted by the interaction among glutamate and the NMDA receptor. Excess glutamate is carried into astrocytes by the excitatory amino acid transporter (EAAT) and converted to glutamine there by the glutamine synthase. Glutaminase then transforms glutamine into glutamate, which is then packaged into vesicles using certain transporters (VGlut). Vesicular glutamate transporter (VGlut); excitatory amino acid transporter (EAAT); N-methyl-d-aspartate NR2A and NR2B subunits (NMDANR2A and NMDANR2B subunits); extracellular signal-related kinase (ERK); calcium calmodulin-dependent kinase II (CaMKII); phosphorylated cyclic AMP response element binding protein (pCREB); p38-mitogen activated protein kinase (p38-MAPK)162. Reprinted with the permission from Ref. 162. Copyright © 2014 copyright holder
